Pparg, peroxisome proliferator activated receptor gamma (Mus musculus)
============================================================

Lipid-related gene in the LIPID MAPS Proteome Database (LMP001573). Gene ID 19016. UniProt Q4FJR2, Q6GU14.

Synonyms: Nr1c3; PPAR-gamma; PPAR-gamma2; PPARgamma; PPARgamma2
Map Location: 6 E3-F1 6 53.41 cM
Similarity: Belongs to the nuclear hormone receptor family.
Similarity: Contains nuclear receptor DNA-binding domain.
GO function: chromatin binding (IDA); DNA binding (IDA); drug binding (IEA); ligand-activated sequence-specific DNA binding RNA polymerase II transcription factor activity (TAS); ligand-dependent nuclear receptor transcription coactivator activity (IEA); RNA polymerase II regulatory region DNA binding (IDA); RNA polymerase II transcription regulatory region sequence-specific DNA binding transcription factor activity involved in positive regulation of transcription (IDA); sequence-specific DNA binding (IEA); sequence-specific DNA binding transcription factor activity (IDA); steroid hormone receptor activity (IEA); zinc ion binding (IEA)
GO process: activation of cysteine-type endopeptidase activity involved in apoptotic process (IEA); brown fat cell differentiation (IDA); cell fate commitment (IGI); cell maturation (IEA); cellular response to hyperoxia (IEA); cellular response to insulin stimulus (IEA); cellular response to lithium ion (IDA); cellular response to organic cyclic compound (IDA); cellular response to prostaglandin E stimulus (IEA); cellular response to retinoic acid (IEA); cellular response to vitamin E (IEA); epithelial cell differentiation (IGI); fat cell differentiation (IDA); fatty acid oxidation (IEA); glucose homeostasis (IEA); heart development (IEA); inflammatory response (TAS); lipoprotein transport (IEA); long-chain fatty acid transport (IMP); low-density lipoprotein particle receptor biosynthetic process (IEA); monocyte differentiation (IEA); negative regulation of acute inflammatory response (IEA); negative regulation of cell growth (IEA); negative regulation of cell proliferation (IMP); negative regulation of cholesterol storage (IEA); negative regulation of collagen biosynthetic process (IEA); negative regulation of interferon-gamma-mediated signaling pathway (IEA); negative regulation of pancreatic stellate cell proliferation (IEA); negative regulation of receptor biosynthetic process (IEA); negative regulation of sequestering of triglyceride (IEA); negative regulation of smooth muscle cell proliferation (IEA); negative regulation of telomerase activity (IEA); negative regulation of transcription, DNA-templated (IMP); negative regulation of transcription from RNA polymerase II promoter (IDA); organ regeneration (IEA); peroxisome proliferator activated receptor signaling pathway (IEA); placenta development (IMP); positive regulation of apoptotic process (IEA); positive regulation of fat cell differentiation (IDA); positive regulation of fatty acid oxidation (IEA); positive regulation of oligodendrocyte differentiation (IEA); positive regulation of phagocytosis, engulfment (IEA); positive regulation of sequence-specific DNA binding transcription factor activity (IEA); positive regulation of transcription, DNA-templated (IDA); positive regulation of transcription from RNA polymerase II promoter (IDA); regulation of blood pressure (IEA); regulation of fat cell differentiation (IDA); response to caffeine (IEA); response to cold (IEA); response to diuretic (IEA); response to estrogen (IEA); response to immobilization stress (IEA); response to low-density lipoprotein particle (IEA); response to mechanical stimulus (IEA); response to metformin (IEA); response to starvation (IEA); response to vitamin A (IEA); white fat cell differentiation (IDA)
GO component: cytosol (IDA); nucleus (IDA); perinuclear region of cytoplasm (IEA)
Domains: Nuclear hormone receptor, ligand-binding; Nuclear hormone receptor, ligand-binding, core; Peroxisome proliferator-activated receptor; Peroxisome proliferator-activated receptor gamma, N-terminal; Peroxisome proliferator-activated receptor, gamma; Steroid hormone receptor; Zinc finger, NHR/GATA-type; Zinc finger, nuclear hormone receptor-type